A compound

## Properties
* Formula: C10H8O5
* Exact mass: 208.0372
* Mol weight: 208.17

## Reactions
* Scopoletin + 2-Oxoglutarate + Oxygen <=> this compound + Succinate + CO2 (R12222, EC 1.14.11.60)
* this compound + [Reduced NADPH---hemoprotein reductase] + Oxygen <=> Sideretin + [Oxidized NADPH---hemoprotein reductase] + H2O (R12223, EC 1.14.14.164)
* Scopoletin + NADPH + Oxygen + H+ <=> this compound + NADP+ + H2O (R12878, EC 1.14.14.-)

## Pathways
* Biosynthesis of various plant secondary metabolites (map00999)
* Biosynthesis of secondary metabolites (map01110)

## Classification
* Phytochemical compounds > Phenylpropanoids > Coumarins > Coumarins

Name of this compound: Fraxetin
KEGG compound C09265
Also called: 7,8-Dihydroxy-6-methoxy-2H-chromen-2-one

## Cross-references
* CAS: 574-84-5
* PubChem: 11456
* ChEBI: 5169
* KNApSAcK: C00002473
* NIKKAJI: J11.539H
